MNXR192682: reaction in the MetaNetX namespace

Reaction: 2,3-bis-O-phytanyl-sn-glycero-3-phospho-L-serine (MNXM1106784) + H(+) (MNXM1) = CO2 (MNXM13) + 2,3-bis-O-phytanyl-sn-glycero-1-phosphoethanolamine (MNXM6673)
Mass and charge balanced.

The same reaction in each source database:
- MetaCyc RXN-14406: 2,3-bis-O-phytanyl-sn-glycero-1-phosphoserine + H+ => 2,3-bis-O-phytanyl-sn-glycero-1-phosphoethanolamine + CO2
- ModelSEED rxn45998: H+ + 2,3-O-phytanyl-sn-glycero-1-phosphoserine = CO2 + 2,3-O-phytanyl-sn-glycero-1-phosphoethanolamine
